Reaction catalysed:
- phenylacetone + NADPH + O2 + H(+) = benzyl acetate + NADP(+) + H2O
Rhea reactions: phenylacetone + NADPH + O2 + H(+) = benzyl acetate + NADP(+) + H2O (RHEA:10124)
Cofactors recorded on its proteins: FAD (1)

Swiss-Prot proteins (1 in 1 organisms):
- Thermobifida fusca (strain YX): pamO (Q47PU3)

This is EC 1.14.13.92, phenylacetone monooxygenase.
Other names: PAMO
Class: Oxidoreductases (EC 1.-.-.-) > Acting on paired donors, with incorporation or reduction of molecular oxygen. The oxygen incorporated need not be derived from O2 (EC 1.14.-.-) > With NADH or NADPH as one donor, and incorporation of one atom of oxygen (EC 1.14.13.-)
Comments:
- NADH cannot replace NADPH as cosubstrate.
- In addition to phenylacetone, which is the best substrate found to date, this Baeyer-Villiger monooxygenase can oxidize other aromatic ketones [1-(4-hydroxyphenyl)propan-2-one, 1-(4-hydroxyphenyl)propan-2-one and 3-phenylbutan-2-one], some alipatic ketones (e.g. dodecan-2-one) and sulfides (e.g. 1-methyl-4-(methylsulfanyl)benzene).
